The Alteromonas phage P24 Coat Protein (P24CP) Family (TC 9.B.354)
============================================================

Transporter Classification Database family. Class 9: Incompletely Characterized Transport Systems; subclass 9.B: Putative transport proteins.

The Alteromonas phage P24 Coat Protein (P24CP) Family Coat protein (COP) I and COP II complexes are involved in the transport of proteins between the endoplasmic reticulum and the Golgi apparatus in eukaryotic cells. The formation of COP I/II complexes at membrane surfaces is an early step in vesicle formation and is mastered by p24, a type I transmembrane protein. Oligomerization of p24 monomers may to be mediated and/or stabilized by interactions within the transmembrane domain, and the single p24 TMS appears to selectively bind a single sphingomyelin C18:0 molecule. Pannwitt et al. 2019 showed that sequence-specific dimerization of the p24 TMS is mediated by an LQ7 motif, with Gln(187) being of special importance. Whereas cholesterol has no direct impact on p24 dimerization, binding of a sphingolipid can control dimerization of p24 in rigid membrane regions. The authors suggest that specific binding of a sphingolipid to the p24 transmembrane helix affects p24 dimerization in membranes. A clearly defined p24 dimerization propensity is crucial for p24 activity, which involves shuttling between the endoplasmic reticulum and the Golgi membrane, in which cholesterol and sphingolipid C18:0 concentrations differ (Pannwitt et al. 2019).